Brd7: innate immunity interactions
Curated in InnateDB. Organism: Mus musculus.

- Brd7 interacts with Dvl1 (physical association). pull down, embryonic kidney cell line, PMID 12941796; anti tag coimmunoprecipitation, embryonic kidney cell line, PMID 12941796
- Complex of 3 interactors (physical association). anti tag coimmunoprecipitation, embryonic kidney cell line, PMID 12941796
- Complex of 4 interactors (physical association). anti tag coimmunoprecipitation, stem cell, PMID 18809673